imetit
Type: synthetic organic

Targets:
H3 receptor [Hrh3] (agonist, full agonist; pKi 8.8-9.7; mouse; PMID 12706455, 15341517)
H3 receptor [HRH3] (agonist, full agonist; pKi 8.8-9.7; human; PMID 10869375, 11284713, 11714875, 12393057, 11179434)
H3 receptor [Hrh3] (agonist, full agonist; pKi 9.0-9.7; rat; PMID 10869375, 11162480, 12393057)
H4 receptor [Hrh4] (agonist, full agonist; pKi 8.2; rat; PMID 11561071)
H4 receptor [HRH4] (agonist, full agonist; pKi 8.2-8.9; human; PMID 11179434, 11561071, 11181941, 11179436)
H4 receptor [Hrh4] (agonist, full agonist; pKi 8.2; mouse; PMID 11561071)